Possible Homo sapiens genes, matched automatically to the figure's text: AREG, RPLP1, TLR4, EGFR, MYD88, GSDMD

Caption: Schematic diagram illustrating how AREG triggers macrophage pyroptosis through the EGFR/TLR4 signaling pathway during inflammatory responses. Schematic diagram was created in https://BioRender.com. Mechanistically, extracellular AREG expression is regulated by the translational regulation of RPLP1. When extracellular AREG and ATP jointly stimulate macrophages, AREG promotes TLR4 expression by binding to EGFR. Expression of TLR4 recruits the adaptor protein Myd88 and further activates downstream IκB and NFκB, which promotes the NLRP3 inflammasome and subsequent pyroptosis. AREG, amphiregulin; EGFR, epidermal growth factor receptor; ATP, adenosine triphosphate
Paper: LPS-induced extracellular AREG triggers macrophage pyroptosis through the EGFR/TLR4 signaling pathway. Gang Yuan, et al. Front Immunol. 2025;16(NA). PMC12021826, F10
Pathway figure: Schematic diagram illustrating how AREG triggers macrophage pyroptosis through the EGFR/TLR4 signaling pathway during inflammatory responses
